mmu-miR-504-3p
Mus musculus, miRTarBase

Content: experimentally tested microRNA to target interactions; genes are those of the organism named

Repressed targets with strong evidence (1):
- Cdk5r2 (cyclin dependent kinase 5, regulatory subunit 2): Luciferase reporter assay, Western blotting, qRT-PCR (site TTCACCCCCACGGCCTCTCCCC); PMID 35527277
